superpathway of anthocyanin biosynthesis (from cyanidin and cyanidin 3-O-glucoside)

Organism: Arabidopsis thaliana
Source: AraCyc 15.0

Steps:
1. cyanidin + UDP-α-D-glucose => cyanidin-3-O-β-D-glucoside + UDP + H+ (EC 2.4.1.115; RXN1F-775)
   enzyme: anthocyanidin 3-O-glucosyltransferase, encoded by UGT78D2 (AT5G17050.1); evidence: experimental, PMID 17277900, 15807784. Note: The At5g17050 gene has been found to encode a flavonoid 3-O-glucosyltransferase in Arabidopsis thaliana introducing a glucose group to the 3-position of the flavonoid C-ring. The gene was induced in response to plants overexpressing the PAP1 gene encoding an MYB transcription factor. Homozygote mutants bearing T-DNA insertions of the gene did not produce the protein and were found to contain significantly less anthocyanins than the wild type. The molecular function was confirmed by expressing recombinant proteins in E. coli. The enzyme accepted both anthocyanidins (cyanidin, pelargonidin and delphinidin) and flavonols (kaempferol, quercetin and myricetin) and converted them to the corresponding 3-O-glucosides. The enzyme also accepted flavonoids which have not been found in Arabidopsis (delphinidin, myricetin) [PMID 15807784].
2. cyanidin-3-O-β-D-glucoside + UDP-α-D-glucose => cyanidin 3,5-di-O-β-D-glucoside + UDP (EC 2.4.1.298; RXN-8169)
   no enzyme is linked to this step in the database
[rose anthocyanin biosynthesis I (via cyanidin 5-O-β-D-glucoside)]
3. UDP-α-D-glucose + cyanidin => H+ + cyanidin 5-O-β-D-glucoside + UDP (EC 2.4.1; RXN-8005)
   no enzyme is linked to this step in the database
4. cyanidin 5-O-β-D-glucoside + UDP-α-D-glucose => cyanidin 3,5-di-O-β-D-glucoside + UDP (EC 2.4.1; RXN-8006)
   no enzyme is linked to this step in the database
5. 4-coumaroyl-CoA + cyanidin 3,5-di-O-β-D-glucoside => shisonin + coenzyme A (EC 2.3.1; RXN-8170)
   no enzyme is linked to this step in the database
   follows step 2
6. 4-coumaroyl-CoA + cyanidin-3-O-β-D-glucoside => cyanidin 3-(p-coumaroyl)-glucoside + coenzyme A (EC 2.3.1.215; RXN-8204)
   no enzyme is linked to this step in the database
   follows step 1
7. UDP-α-D-glucose + cyanidin 3-(p-coumaroyl)-glucoside => shisonin + UDP (EC 2.4.1; RXN-8205)
   no enzyme is linked to this step in the database
8. shisonin + malonyl-CoA => malonylshisonin + coenzyme A (EC 2.3.1.172; RXN-8171)
   no enzyme is linked to this step in the database
   follows step 5
9. UDP-α-D-glucose + cyanidin-3-O-β-D-glucoside => cyanidin 3-O-sophoroside + UDP (EC 2.4.1; RXN-8176)
   no enzyme is linked to this step in the database
   follows step 1

Genes (6): UGT78D2, AT2G18560, AT4G36770, AT2G18570, UGT78D3, AT5G17040

Identifier: PWY-5313
Pathway class: Anthocyanin Biosynthesis
Sub-pathways: rose anthocyanin biosynthesis I (via cyanidin 5-O-β-D-glucoside)
Linked pathways: cyanidin -> anthocyanin biosynthesis
Evidence: author statement

Summary:
General Background

The superpathway of anthocyanin biosynthesis that originates from cyanidin and cyanidin 3-O-glucoside comprises the formation of compounds such as rose anthocyanin, anthocyanidin sophoroside and shisonin. Those anthocyanins are flower pigments that contribute to a wide variation of colors in many species representing various structures that range from simple anthocyanin diglucosides to more complex polyacylated anthocyanins.

Rose anthocyanins are based on the simple structure of cyanidin 3,5-diglucoside. This anthocyanin is obviously potent enough to provide the wide spectrum of colors found in roses. Like the anthocyanidin 3-glucoside in other plants (compare anthocyanin biosynthesis (pelargonidin 3-O-glucoside, cyanidin 3-O-glucoside), anthocyanin biosynthesis (delphinidin 3-O-glucoside)) the anthocyanidin 3,5-diglucoside constitutes the first stable anthocyanin in roses and contributes to its solubility in the vacuole [PMID 11960739]. Insofar the pathway described here is unique to the rose family.

Antocyanidins often occur as sophoroside, i.e. a diglucoside that consists of glucose attached to the 2''-O-position of the 3-O-glucose moiety of anthocyanidins. The anthocyanidin that confers the bright blue color to Ipomoea nil (a member of the Convolvulacea) is a sophoroside that forms a complex with several caffeoyl residues, known as Wedding Bells Anthocyanin (HBA). Reddish-brown flowers of dusky mutants of Ipomoea nil contain Heavenly Blue Antocyanin (WBA) representing the most favorite flower hue for Japanese floriculturists [PMID 15842621]. 

Shisonin, a mono-malonylated anthocyanin, has been found in high amounts in Labiatae. Together with the bi-malonylated anthocyanin salvianin (salvianin biosynthesis) shisonin constitutes a major flower pigment in that genus [PMID 11809447]. Both anthocyanins occur predominantly in different species, i.e. shisonin in Perilla [PMID 12590125] and salvianin in Salvia and share key enzymatic steps of their respective biosyntheses comprising glucosylation and aromatic and aliphatic acylation.

About This Pathway

Rose anthocyanin The formation of cyanidin 3,5-diglucoside in roses is catalyzed by a distinctive enzyme that is able to glucosylate both the flavonoid A-ring 5-O-position and the 3-O-position of the flavonoid C-ring. In contrast to the two single glucosyltransferases involved in the generation of anthocyanin 3,5-diglucoside in other plants this unique enzyme possesses both catalytic activities and also changes the order of glucosylation [PMID 15944692]. The first intermediate in this pathway is the unstable anthocyanidin-5-O-glucoside which is subsequently further glucosylated to form the stable cyanidin 3,5-diglucoside.

Anthocyanin sophoroside The crucial step in the formation of anthocyanidin sophoroside as precursors for HBA and WBA in Ipomoea is catalyzed by the anthocyanidin 3-O-glucoside 2-O''-glucosyltransferase (3GGT). The enzyme adds glucose to anthocyanidin 3-glucosides at the 2''-O-position of the glucose moiety forming the corresponding sophorosides. Although the enzyme accepts all three major anthocyanidin 3-O-glucoside, anthocyanidin 3,5-diglucoside are not suitable substrates for the 3GGT [PMID 15842621].

Shisonin The formation of shisonin, the precursor for the aliphatic acylation with malonyl-CoA to form malonylshisonin is carried out by 3-aromatic acylation of cyanindin 3-O-glucoside with p-coumaric acid [PMID 10845463] followed by the 5-O-glucosylation of the anthocyanin. The exact biosynthetic route towards shisonin is still a matter of debate and the actual succession of 5-O-glucosylation and 3-O-acylation remains to be demonstrated. The anthocyanin-5-O-glucoside-6'''-O-malonyltransferase [PMID 12578391] that produces malonylshisonin expresses a high affinity towards both pelargonidin (salvianin biosynthesis) and cyanidin (shisonin biosynthesis) derived anthocyanidin intermediates forming the corresponding aromatic and aliphatic acylated compounds.
